Organisms with evidence: Neisseria gonorrhoeae MS11, Campylobacter jejuni, Bacillus cereus ATCC 14579, Pseudomonas aeruginosa
Source: MetaCyc
The source copy stores no step order; order and directions below are inferred from shared metabolites.

Steps:
1. UDP-N-acetyl-α-D-glucosamine => UDP-2-acetamido-2,6-dideoxy-α-D-xylo-hex-4-ulose + H2O (EC 4.2.1.135)
   enzyme: UDP-N-acetylglucosamine C-6 dehydratase [Neisseria gonorrhoeae], encoded by pglD (A0A1D3EM50)
   enzyme: UDP-N-acetylglucosamine C-6 dehydratase [Campylobacter jejuni], encoded by pglF (Cj1120c); cofactors: NAD+
   enzyme: UDP-N-acetylglucosamine 4,6-dehydratase (configuration-retaining) [Bacillus cereus], encoded by BC_3750 (Q81A42); cofactors: NAD+
   enzyme: UDP-N-acetylglucosamine 4,6-dehydratase [Pseudomonas aeruginosa], encoded by wbpM (Q9KIC5); cofactors: NAD+; located in inner membrane (sensu Gram-negative Bacteria)
2. UDP-2-acetamido-2,6-dideoxy-α-D-xylo-hex-4-ulose + NAD(P)H + H+ => UDP-N-acetyl-α-D-fucosamine + NAD(P)+ (EC 1.1.1.-)
   enzyme: UDP-N-acetyl-α-D-fucosamine dehydrogenase [Pseudomonas aeruginosa], encoded by wbpK (P72144)

Genes (5): pglD, pglF, BC_3750, wbpM, wbpK

The pathway described above is: UDP-N-acetyl-α-D-fucosamine biosynthesis

Identifier: PWY-7333
Synonyms: UDP-N-acetyl-α-D-fucosamine biosynthesis
Pathway class: UDP-sugar Biosynthesis
Part of: superpathway of UDP-N-acetylglucosamine-derived O-antigen building blocks biosynthesis
Expected taxonomic range: Bacteria
